A KEGG ortholog group

## Diseases
  Systemic lupus erythematosus (H00080)

## Functional classification
  KEGG Orthology (KO) > Brite Hierarchies > Protein families: signaling and cellular processes > Lectins
  Lectins > L-type lectins

The ortholog described above: C-reactive protein
KEGG ortholog K16143
Symbol: CRP

## Genes in model organisms
  Homo sapiens (human): CRP
  Mus musculus (house mouse): Crp
  Rattus norvegicus (rat): Crp
  Danio rerio (zebrafish): crp7, crp3, crp2, crp1, crp4, apcs, crp6

## References
  Eisenhardt SU et al. C-reactive protein: how conformational changes influence inflammatory properties. Cell Cycle 8:3885-92 (2009) PMID:19887916
